Pathway: L-lysine biosynthesis via DAP pathway
Organism: Chlorobaculum tepidum (strain ATCC 49652 / DSM 12025 / NBRC 103806 / TLS) (Chlorobium tepidum)

Class: Amino-acid biosynthesis

Sub-pathway: (S)-tetrahydrodipicolinate from L-aspartate
Step 3 of 4: 4-hydroxy-tetrahydrodipicolinate synthase, gene dapA (CT1624), UniProt Q8KC06, EC 4.3.3.7
  L-aspartate 4-semialdehyde + pyruvate = (2S,4S)-4-hydroxy-2,3,4,5-tetrahydrodipicolinate + H2O + H(+) [RHEA:34171]
  Location: Cytoplasm
  Function: Catalyzes the condensation of (S)-aspartate-beta-semialdehyde [(S)-ASA] and pyruvate to 4-hydroxy-tetrahydrodipicolinate (HTPA).
  Evidence for the pathway: by sequence model
Step 4 of 4: 4-hydroxy-tetrahydrodipicolinate reductase, gene dapB (CT1850), UniProt Q8KBD8, EC 1.17.1.8
  (S)-2,3,4,5-tetrahydrodipicolinate + NAD(+) + H2O = (2S,4S)-4-hydroxy-2,3,4,5-tetrahydrodipicolinate + NADH + H(+) [RHEA:35323]
  (S)-2,3,4,5-tetrahydrodipicolinate + NADP(+) + H2O = (2S,4S)-4-hydroxy-2,3,4,5-tetrahydrodipicolinate + NADPH + H(+) [RHEA:35331]
  Location: Cytoplasm
  Evidence for the pathway: by sequence model

Sub-pathway: DL-2,6-diaminopimelate from LL-2,6-diaminopimelate
Step 1 of 1: Diaminopimelate epimerase, gene dapF (CT2021), UniProt Q8KAX9, EC 5.1.1.7
  (2S,6S)-2,6-diaminopimelate = meso-2,6-diaminopimelate [RHEA:15393]
  Location: Cytoplasm
  Function: Catalyzes the stereoinversion of LL-2,6-diaminopimelate (L,L-DAP) to meso-diaminopimelate (meso-DAP), a precursor of L-lysine and an essential component of the bacterial peptidoglycan.
  Evidence for the pathway: by sequence model
